Reaction: H+ + NADPH + N,N-Diethyl-4-nitrosoaniline <-> NADP+ + N,N-Diethyl-p-phenylenediamine (SABIO-RK)

Sus scrofa: alcohol dehydrogenase (NADP+) (EC 1.1.1.2).
  - N,N-Diethyl-4-nitrosoaniline + H+ + NADPH => NADP+ + N,N-Diethyl-p-phenylenediamine; rate law Michaelis-Menten; pH 7, 25 °C; kcat 58 s^-1, concentration(NADPH) 0.0001 M, Km(N,N-Diethyl-4-nitrosoaniline) 0.00028 M